# ManR - Thermotogales

Organism: Thermotogales
Source: RegPrecise 3
Regulator type: Transcription factor
Regulation mode: repressor
Genomes: Thermotoga sp. RQ2 (11 genes); Thermotoga maritima MSB8 (11 genes); Thermotoga neapolitana DSM 4359 (3 genes); Thermotoga petrophila RKU-1 (3 genes); Thermotoga naphthophila RKU-10 (4 genes)
Most common sites: AAATAAGTAAAGTTTACTAATTA, GAATAATTACTCTTCACTTCGTT, TTATTAGTAAGTGTTATTTATTA, AAATAAGTACAGATTACTAATTA

Regulated gene orthologs, most conserved first:
- manB (Endo-1,4-beta-mannosidase): 5 of 5 genomes (TRQ2_1591, TM1227, CTN_1345, Tpet_1542, Tnap_1565)
- manC (Predicted mannobiose phosphorylase): 5 of 5 genomes (TRQ2_1593, TM1225, CTN_1346, Tpet_1543, Tnap_1567)
- manR (Mannose-responsive regulator of mannose and mannoside utilization, ROK family): 5 of 5 genomes (TRQ2_1594, TM1224, CTN_1347, Tpet_1544, Tnap_1568)
- manD (Mannoside ABC transport system, sugar-binding protein): 3 of 5 genomes (TRQ2_1592, TM1226, Tnap_1566)
- mtpE (Beta-mannan and fructose induced hypothetical ABC transporter, periplasmic oligopeptide-binding protein): 2 of 5 genomes (TRQ2_1079, TM1746)
- mtpF (Beta-mannan and fructose induced hypothetical ABC transporter, permease protein 1): 2 of 5 genomes (TRQ2_1078, TM1747)
- mtpG (Beta-mannan and fructose induced hypothetical ABC transporter, permease protein 2): 2 of 5 genomes (TRQ2_1077, TM1748)
- mtpK (Beta-mannan and fructose induced hypothetical ABC transporter, ATP-binding protein 1): 2 of 5 genomes (TRQ2_1076, TM1749)
- mtpL (Beta-mannan and fructose induced hypothetical ABC transporter, ATP-binding protein 2): 2 of 5 genomes (TRQ2_1075, TM1750)
- cel5A (Endoglucanase (EC 3.2.1.4)): 2 of 5 genomes (TRQ2_1074, TM1751)
- cel5B (Endo-mannanase (EC 3.2.1.78)): 2 of 5 genomes (TRQ2_1073, TM1752)

Biological process: Mannan and beta-mannosides utilization
Effector: Mannose
Regulator family: ROK
